Pathway figure: Network motifs that are coordinately regulated by the miR-17–92 cluster
Paper: microRNAs in the Same Clusters Evolve to Coordinately Regulate Functionally Related Genes. Yirong Wang, et al. Mol Biol Evol. 2016 Sep;33(9):2232-2247. PMC4989102, F6
Text mining of the figure suggests these Homo sapiens genes: TF, PRKX, NLK, RPS6KA5, PRKACB, JUND, RAP1A, RAP1B, RPS6KA3, RASA2, MAP3K5, DUSP5, DUSP10, DUSP7, FGF5, MAP4K3, TAOK1, MAP3K1, CRK, PPM1A, PPP3R1

Caption: Network motifs that are coordinately regulated by the miR-17–92 cluster. (A) miRNAs in the same cluster target the same gene so that this miRNA cluster exerts “reinforced” repression effects on the specific target genes. (B) A single miRNA represses target genes through a feed forward loop. (C) A miRNA cluster represses target genes through a motif similar to a feed forward loop. (D) Clustered miRNAs broadly regulate biological pathways and help increase connectivity among nodes in regulatory network. (E) The high-confidence target genes of the miR-17–92 cluster are significantly enriched in MAPK signaling pathway (the KEGG pathway accession hsa04010).
